znfl1l (ZFIN:ZDB-GENE-081104-493)
Organism: Danio rerio
Type: Gene Ontology causal activity model

Annotated activities:
- ZDB-GENE-081104-493 acts causally upstream of or within hindbrain development [PMID 30472261]